Ozone (part 12 of 46)
Homo sapiens, Comparative Toxicogenomics Database, MeSH D010126

- [Volatile Organic Compounds co-treated with Ozone] results in increased oxidation of E2F7 mRNA (PMID 32699268)
- [Air Pollutants results in increased abundance of Ozone] which affects the expression of E4F1 mRNA (PMID 35430440)
- [Air Pollutants results in increased abundance of Ozone] which affects the expression of EAPP mRNA (PMID 35430440)
- [Acrolein co-treated with methacrylaldehyde co-treated with alpha-pinene co-treated with Ozone] results in decreased expression of and results in increased oxidation of EARS2 mRNA (PMID 32699268)
- [Acrolein co-treated with methacrylaldehyde co-treated with Ozone] results in decreased expression of EARS2 mRNA (PMID 32845096)
- [Air Pollutants results in increased abundance of [Acrolein co-treated with methacrylaldehyde co-treated with alpha-pinene co-treated with Ozone]] which results in decreased expression of and results in increased oxidation of EARS2 mRNA (PMID 32699268)
- [Volatile Organic Compounds co-treated with Ozone] results in decreased expression of and results in increased oxidation of EARS2 mRNA (PMID 32699268)
- [Air Pollutants results in increased abundance of Ozone] which affects the expression of EBAG9 mRNA (PMID 35430440)
- Aripiprazole promotes the reaction [Ozone results in increased expression of EBI3 mRNA] (PMID 31476115)
- [Air Pollutants results in increased abundance of Ozone] which affects the expression of EBLN2 mRNA (PMID 35430440)
- [Acrolein co-treated with methacrylaldehyde co-treated with alpha-pinene co-treated with Ozone] results in increased expression of ECD mRNA (PMID 32699268)
- [Acrolein co-treated with methacrylaldehyde co-treated with Ozone] results in increased expression of ECD mRNA (PMID 32845096)
- [Air Pollutants results in increased abundance of [Acrolein co-treated with methacrylaldehyde co-treated with alpha-pinene co-treated with Ozone]] which results in increased expression of ECD mRNA (PMID 32699268)
- [Volatile Organic Compounds co-treated with Ozone] results in increased expression of ECD mRNA (PMID 32699268)
- [Acrolein co-treated with methacrylaldehyde co-treated with alpha-pinene co-treated with Ozone] results in decreased expression of ECH1 mRNA (PMID 32699268)
- [Air Pollutants results in increased abundance of [Acrolein co-treated with methacrylaldehyde co-treated with alpha-pinene co-treated with Ozone]] which results in decreased expression of ECH1 mRNA (PMID 32699268)
- [Volatile Organic Compounds co-treated with Ozone] results in decreased expression of ECH1 mRNA (PMID 32699268)
- [Acrolein co-treated with methacrylaldehyde co-treated with alpha-pinene co-treated with Ozone] results in increased oxidation of ECHDC1 mRNA (PMID 32699268)
- [Air Pollutants results in increased abundance of [Acrolein co-treated with methacrylaldehyde co-treated with alpha-pinene co-treated with Ozone]] which results in increased oxidation of ECHDC1 mRNA (PMID 32699268)
- [Volatile Organic Compounds co-treated with Ozone] results in increased oxidation of ECHDC1 mRNA (PMID 32699268)
- [Air Pollutants results in increased abundance of Ozone] which affects the expression of ECHDC2 mRNA (PMID 35430440)
- [Acrolein co-treated with methacrylaldehyde co-treated with alpha-pinene co-treated with Ozone] results in decreased expression of ECPAS mRNA (PMID 32699268)
- [Air Pollutants results in increased abundance of [Acrolein co-treated with methacrylaldehyde co-treated with alpha-pinene co-treated with Ozone]] which results in decreased expression of ECPAS mRNA (PMID 32699268)
- [Volatile Organic Compounds co-treated with Ozone] results in decreased expression of ECPAS mRNA (PMID 32699268)
- [Acrolein co-treated with methacrylaldehyde co-treated with alpha-pinene co-treated with Ozone] results in increased expression of ECT2 mRNA (PMID 32699268)
- [Acrolein co-treated with methacrylaldehyde co-treated with Ozone] results in increased expression of ECT2 mRNA (PMID 32845096)
- [Air Pollutants results in increased abundance of [Acrolein co-treated with methacrylaldehyde co-treated with alpha-pinene co-treated with Ozone]] which results in increased expression of ECT2 mRNA (PMID 32699268)
- [Volatile Organic Compounds co-treated with Ozone] results in increased expression of ECT2 mRNA (PMID 32699268)
- [Air Pollutants results in increased abundance of Ozone] which affects the expression of EDC3 mRNA (PMID 35430440)
- [Acrolein co-treated with methacrylaldehyde co-treated with alpha-pinene co-treated with Ozone] results in increased oxidation of EDNRA mRNA (PMID 32699268)
- [Air Pollutants results in increased abundance of [Acrolein co-treated with methacrylaldehyde co-treated with alpha-pinene co-treated with Ozone]] which results in increased oxidation of EDNRA mRNA (PMID 32699268)
- [Volatile Organic Compounds co-treated with Ozone] results in increased oxidation of EDNRA mRNA (PMID 32699268)
- [Acrolein co-treated with methacrylaldehyde co-treated with alpha-pinene co-treated with Ozone] results in increased expression of EDRF1 mRNA (PMID 32699268)
- [Air Pollutants results in increased abundance of [Acrolein co-treated with methacrylaldehyde co-treated with alpha-pinene co-treated with Ozone]] which results in increased expression of EDRF1 mRNA (PMID 32699268)
- [Volatile Organic Compounds co-treated with Ozone] results in increased expression of EDRF1 mRNA (PMID 32699268)
- [Acrolein co-treated with methacrylaldehyde co-treated with alpha-pinene co-treated with Ozone] results in decreased expression of EEF1A1 mRNA (PMID 32699268)
- [Air Pollutants results in increased abundance of [Acrolein co-treated with methacrylaldehyde co-treated with alpha-pinene co-treated with Ozone]] which results in decreased expression of EEF1A1 mRNA (PMID 32699268)
- [Volatile Organic Compounds co-treated with Ozone] results in decreased expression of EEF1A1 mRNA (PMID 32699268)
- [Acrolein co-treated with methacrylaldehyde co-treated with Ozone] results in increased oxidation of EEF1B2 mRNA (PMID 32845096)
- [Acrolein co-treated with methacrylaldehyde co-treated with alpha-pinene co-treated with Ozone] results in increased oxidation of EEF1D mRNA (PMID 32699268)
- [Acrolein co-treated with methacrylaldehyde co-treated with Ozone] results in increased oxidation of EEF1D mRNA (PMID 32845096)
- [Air Pollutants results in increased abundance of [Acrolein co-treated with methacrylaldehyde co-treated with alpha-pinene co-treated with Ozone]] which results in increased oxidation of EEF1D mRNA (PMID 32699268)
- [Air Pollutants results in increased abundance of Ozone] which affects the expression of EEF1D mRNA (PMID 35430440)
- [Volatile Organic Compounds co-treated with Ozone] results in increased oxidation of EEF1D mRNA (PMID 32699268)
- [Air Pollutants results in increased abundance of Ozone] which affects the expression of EEF2K mRNA (PMID 35430440)
- [Air Pollutants results in increased abundance of Ozone] which affects the expression of EEPD1 mRNA (PMID 35430440)
- [Acrolein co-treated with methacrylaldehyde co-treated with alpha-pinene co-treated with Ozone] results in increased oxidation of EFEMP1 mRNA (PMID 32699268)
- [Acrolein co-treated with methacrylaldehyde co-treated with Ozone] results in increased oxidation of EFEMP1 mRNA (PMID 32845096)
- [Air Pollutants results in increased abundance of [Acrolein co-treated with methacrylaldehyde co-treated with alpha-pinene co-treated with Ozone]] which results in increased oxidation of EFEMP1 mRNA (PMID 32699268)
- [Volatile Organic Compounds co-treated with Ozone] results in increased oxidation of EFEMP1 mRNA (PMID 32699268)
- [Air Pollutants results in increased abundance of Ozone] which affects the expression of EFEMP2 mRNA (PMID 35430440)
- [Acrolein co-treated with methacrylaldehyde co-treated with alpha-pinene co-treated with Ozone] affects the expression of EFHC1 mRNA (PMID 32699268)
- [Air Pollutants results in increased abundance of [Acrolein co-treated with methacrylaldehyde co-treated with alpha-pinene co-treated with Ozone]] which affects the expression of EFHC1 mRNA (PMID 32699268)
- [Volatile Organic Compounds co-treated with Ozone] affects the expression of EFHC1 mRNA (PMID 32699268)
- [Air Pollutants results in increased abundance of Ozone] which affects the expression of EFHD2 mRNA (PMID 35430440)
- [Acrolein co-treated with methacrylaldehyde co-treated with alpha-pinene co-treated with Ozone] results in increased oxidation of EFL1 mRNA (PMID 32699268)
- [Air Pollutants results in increased abundance of [Acrolein co-treated with methacrylaldehyde co-treated with alpha-pinene co-treated with Ozone]] which results in increased oxidation of EFL1 mRNA (PMID 32699268)
- [Volatile Organic Compounds co-treated with Ozone] results in increased oxidation of EFL1 mRNA (PMID 32699268)
- [Acrolein co-treated with methacrylaldehyde co-treated with alpha-pinene co-treated with Ozone] results in increased oxidation of EFTUD2 mRNA (PMID 32699268)
- [Air Pollutants results in increased abundance of [Acrolein co-treated with methacrylaldehyde co-treated with alpha-pinene co-treated with Ozone]] which results in increased oxidation of EFTUD2 mRNA (PMID 32699268)
- [Volatile Organic Compounds co-treated with Ozone] results in increased oxidation of EFTUD2 mRNA (PMID 32699268)
- [Acrolein co-treated with methacrylaldehyde co-treated with alpha-pinene co-treated with Ozone] results in increased expression of EGFR mRNA (PMID 32699268)
- AG 1879 inhibits the reaction [Ozone results in increased phosphorylation of EGFR protein] (PMID 25303742)
- [Air Pollutants results in increased abundance of [Acrolein co-treated with methacrylaldehyde co-treated with alpha-pinene co-treated with Ozone]] which results in increased expression of EGFR mRNA (PMID 32699268)
- [Oxygen co-treated with Ozone co-treated with Cannabidiol] results in decreased expression of EGFR mRNA (PMID 32992648)
- [Oxygen co-treated with Ozone] results in decreased expression of EGFR mRNA (PMID 32992648)
- Protein Kinase Inhibitors inhibits the reaction [Ozone results in increased phosphorylation of EGFR protein] (PMID 25303742)
- [Volatile Organic Compounds co-treated with Ozone] results in increased expression of EGFR mRNA (PMID 32699268)
- [Air Pollutants results in increased abundance of Ozone] which affects the expression of EGR1 mRNA (PMID 35430440)
- [Air Pollutants results in increased abundance of Ozone] which affects the expression of EGR2 mRNA (PMID 35430440)
- [Air Pollutants results in increased abundance of Ozone] which affects the expression of EGR3 mRNA (PMID 35430440)
- [Acrolein co-treated with methacrylaldehyde co-treated with alpha-pinene co-treated with Ozone] results in decreased expression of and results in increased oxidation of EHBP1 mRNA (PMID 32699268)
- [Acrolein co-treated with methacrylaldehyde co-treated with Ozone] results in increased oxidation of EHBP1 mRNA (PMID 32845096)
- [Air Pollutants results in increased abundance of [Acrolein co-treated with methacrylaldehyde co-treated with alpha-pinene co-treated with Ozone]] which results in decreased expression of and results in increased oxidation of EHBP1 mRNA (PMID 32699268)
- [Volatile Organic Compounds co-treated with Ozone] results in decreased expression of and results in increased oxidation of EHBP1 mRNA (PMID 32699268)
- [Air Pollutants results in increased abundance of Ozone] which affects the expression of EHBP1L1 mRNA (PMID 35430440)
- [Acrolein co-treated with methacrylaldehyde co-treated with Ozone] results in increased oxidation of EHD1 mRNA (PMID 32845096)
- [Air Pollutants results in increased abundance of Ozone] which affects the expression of EHD4 mRNA (PMID 35430440)
- [Acrolein co-treated with methacrylaldehyde co-treated with alpha-pinene co-treated with Ozone] results in increased oxidation of EHHADH mRNA (PMID 32699268)
- [Air Pollutants results in increased abundance of [Acrolein co-treated with methacrylaldehyde co-treated with alpha-pinene co-treated with Ozone]] which results in increased oxidation of EHHADH mRNA (PMID 32699268)
- [Volatile Organic Compounds co-treated with Ozone] results in increased oxidation of EHHADH mRNA (PMID 32699268)
- [Acrolein co-treated with methacrylaldehyde co-treated with alpha-pinene co-treated with Ozone] results in increased oxidation of EHMT1 mRNA (PMID 32699268)
- [Air Pollutants results in increased abundance of [Acrolein co-treated with methacrylaldehyde co-treated with alpha-pinene co-treated with Ozone]] which results in increased oxidation of EHMT1 mRNA (PMID 32699268)
- [Volatile Organic Compounds co-treated with Ozone] results in increased oxidation of EHMT1 mRNA (PMID 32699268)
- [Acrolein co-treated with methacrylaldehyde co-treated with alpha-pinene co-treated with Ozone] results in increased oxidation of EI24 mRNA (PMID 32699268)
- [Air Pollutants results in increased abundance of [Acrolein co-treated with methacrylaldehyde co-treated with alpha-pinene co-treated with Ozone]] which results in increased oxidation of EI24 mRNA (PMID 32699268)
- [Volatile Organic Compounds co-treated with Ozone] results in increased oxidation of EI24 mRNA (PMID 32699268)
- [Air Pollutants results in increased abundance of Ozone] which affects the expression of EID2B mRNA (PMID 35430440)
- [Acrolein co-treated with methacrylaldehyde co-treated with alpha-pinene co-treated with Ozone] results in decreased expression of EIF1 mRNA (PMID 32699268)
- [Air Pollutants results in increased abundance of [Acrolein co-treated with methacrylaldehyde co-treated with alpha-pinene co-treated with Ozone]] which results in decreased expression of EIF1 mRNA (PMID 32699268)
- [Air Pollutants results in increased abundance of Ozone] which affects the expression of EIF1 mRNA (PMID 35430440)
- [Volatile Organic Compounds co-treated with Ozone] results in decreased expression of EIF1 mRNA (PMID 32699268)
- [Acrolein co-treated with methacrylaldehyde co-treated with alpha-pinene co-treated with Ozone] results in increased oxidation of EIF2B5 mRNA (PMID 32699268)
- [Air Pollutants results in increased abundance of [Acrolein co-treated with methacrylaldehyde co-treated with alpha-pinene co-treated with Ozone]] which results in increased oxidation of EIF2B5 mRNA (PMID 32699268)
- [Volatile Organic Compounds co-treated with Ozone] results in increased oxidation of EIF2B5 mRNA (PMID 32699268)
- [Acrolein co-treated with methacrylaldehyde co-treated with alpha-pinene co-treated with Ozone] results in increased oxidation of EIF2D mRNA (PMID 32699268)
- [Acrolein co-treated with methacrylaldehyde co-treated with Ozone] results in increased oxidation of EIF2D mRNA (PMID 32845096)
- [Air Pollutants results in increased abundance of [Acrolein co-treated with methacrylaldehyde co-treated with alpha-pinene co-treated with Ozone]] which results in increased oxidation of EIF2D mRNA (PMID 32699268)
- [Volatile Organic Compounds co-treated with Ozone] results in increased oxidation of EIF2D mRNA (PMID 32699268)
- [Air Pollutants results in increased abundance of Ozone] which affects the expression of EIF2S1 mRNA (PMID 35430440)
- [Air Pollutants results in increased abundance of Ozone] which affects the expression of EIF2S2 mRNA (PMID 35430440)
- [Acrolein co-treated with methacrylaldehyde co-treated with alpha-pinene co-treated with Ozone] results in increased oxidation of EIF3C mRNA (PMID 32699268)
- [Air Pollutants results in increased abundance of [Acrolein co-treated with methacrylaldehyde co-treated with alpha-pinene co-treated with Ozone]] which results in increased oxidation of EIF3C mRNA (PMID 32699268)
- [Volatile Organic Compounds co-treated with Ozone] results in increased oxidation of EIF3C mRNA (PMID 32699268)
- [Acrolein co-treated with methacrylaldehyde co-treated with alpha-pinene co-treated with Ozone] affects the expression of and affects the oxidation of EIF4A1 mRNA (PMID 32699268)
- [Air Pollutants results in increased abundance of [Acrolein co-treated with methacrylaldehyde co-treated with alpha-pinene co-treated with Ozone]] which affects the expression of and affects the oxidation of EIF4A1 mRNA (PMID 32699268)
- [Air Pollutants results in increased abundance of Ozone] which affects the expression of EIF4A1 mRNA (PMID 35430440)
- [Volatile Organic Compounds co-treated with Ozone] affects the expression of and affects the oxidation of EIF4A1 mRNA (PMID 32699268)
- [Acrolein co-treated with methacrylaldehyde co-treated with alpha-pinene co-treated with Ozone] results in decreased expression of and results in increased oxidation of EIF4A2 mRNA (PMID 32699268)
- [Air Pollutants results in increased abundance of [Acrolein co-treated with methacrylaldehyde co-treated with alpha-pinene co-treated with Ozone]] which results in decreased expression of and results in increased oxidation of EIF4A2 mRNA (PMID 32699268)
- [Volatile Organic Compounds co-treated with Ozone] results in decreased expression of and results in increased oxidation of EIF4A2 mRNA (PMID 32699268)
- [Air Pollutants results in increased abundance of Ozone] which affects the expression of EIF4E mRNA (PMID 35430440)
- [Air Pollutants results in increased abundance of Ozone] which affects the expression of EIF4E2 mRNA (PMID 35430440)
- [Acrolein co-treated with methacrylaldehyde co-treated with alpha-pinene co-treated with Ozone] results in increased oxidation of EIF4EBP1 mRNA (PMID 32699268)
- [Air Pollutants results in increased abundance of [Acrolein co-treated with methacrylaldehyde co-treated with alpha-pinene co-treated with Ozone]] which results in increased oxidation of EIF4EBP1 mRNA (PMID 32699268)
- [Volatile Organic Compounds co-treated with Ozone] results in increased oxidation of EIF4EBP1 mRNA (PMID 32699268)
- [Acrolein co-treated with methacrylaldehyde co-treated with alpha-pinene co-treated with Ozone] results in decreased expression of and results in increased oxidation of EIF4G1 mRNA (PMID 32699268)
- [Air Pollutants results in increased abundance of [Acrolein co-treated with methacrylaldehyde co-treated with alpha-pinene co-treated with Ozone]] which results in decreased expression of and results in increased oxidation of EIF4G1 mRNA (PMID 32699268)
- [Volatile Organic Compounds co-treated with Ozone] results in decreased expression of and results in increased oxidation of EIF4G1 mRNA (PMID 32699268)
- [Acrolein co-treated with methacrylaldehyde co-treated with alpha-pinene co-treated with Ozone] results in decreased expression of EIF4G2 mRNA (PMID 32699268)
- [Acrolein co-treated with methacrylaldehyde co-treated with Ozone] results in increased oxidation of EIF4G2 mRNA (PMID 32845096)
- [Air Pollutants results in increased abundance of [Acrolein co-treated with methacrylaldehyde co-treated with alpha-pinene co-treated with Ozone]] which results in decreased expression of EIF4G2 mRNA (PMID 32699268)
- [Air Pollutants results in increased abundance of Ozone] which affects the expression of EIF4G2 mRNA (PMID 35430440)
- [Volatile Organic Compounds co-treated with Ozone] results in decreased expression of EIF4G2 mRNA (PMID 32699268)
- [Air Pollutants results in increased abundance of Ozone] which affects the expression of EIF5 mRNA (PMID 35430440)
- [Acrolein co-treated with methacrylaldehyde co-treated with alpha-pinene co-treated with Ozone] results in increased oxidation of EIF5B mRNA (PMID 32699268)
- [Air Pollutants results in increased abundance of [Acrolein co-treated with methacrylaldehyde co-treated with alpha-pinene co-treated with Ozone]] which results in increased oxidation of EIF5B mRNA (PMID 32699268)
- [Volatile Organic Compounds co-treated with Ozone] results in increased oxidation of EIF5B mRNA (PMID 32699268)
- [Air Pollutants results in increased abundance of Ozone] which affects the expression of EIF6 mRNA (PMID 35430440)
- [Acrolein co-treated with methacrylaldehyde co-treated with alpha-pinene co-treated with Ozone] results in increased oxidation of EIPR1 mRNA (PMID 32699268)
- [Air Pollutants results in increased abundance of [Acrolein co-treated with methacrylaldehyde co-treated with alpha-pinene co-treated with Ozone]] which results in increased oxidation of EIPR1 mRNA (PMID 32699268)
- [Volatile Organic Compounds co-treated with Ozone] results in increased oxidation of EIPR1 mRNA (PMID 32699268)
- [Air Pollutants results in increased abundance of Ozone] which affects the expression of ELAC1 mRNA (PMID 35430440)
- [Acrolein co-treated with methacrylaldehyde co-treated with alpha-pinene co-treated with Ozone] results in increased oxidation of ELAC2 mRNA (PMID 32699268)
- [Air Pollutants results in increased abundance of [Acrolein co-treated with methacrylaldehyde co-treated with alpha-pinene co-treated with Ozone]] which results in increased oxidation of ELAC2 mRNA (PMID 32699268)
- [Volatile Organic Compounds co-treated with Ozone] results in increased oxidation of ELAC2 mRNA (PMID 32699268)
- [Aripiprazole co-treated with Ozone] results in increased expression of ELANE mRNA (PMID 31476115)
- [Air Pollutants results in increased abundance of Ozone] which affects the expression of ELAVL1 mRNA (PMID 35430440)
- [Acrolein co-treated with methacrylaldehyde co-treated with alpha-pinene co-treated with Ozone] results in increased expression of and results in increased oxidation of ELF2 mRNA (PMID 32699268)
- [Air Pollutants results in increased abundance of [Acrolein co-treated with methacrylaldehyde co-treated with alpha-pinene co-treated with Ozone]] which results in increased expression of and results in increased oxidation of ELF2 mRNA (PMID 32699268)
- [Air Pollutants results in increased abundance of Ozone] which affects the expression of ELF2 mRNA (PMID 35430440)
- [Volatile Organic Compounds co-treated with Ozone] results in increased expression of and results in increased oxidation of ELF2 mRNA (PMID 32699268)
- [Oxygen co-treated with Ozone co-treated with Cannabidiol] results in decreased expression of ELK1 mRNA (PMID 32992648)
- [Oxygen co-treated with Ozone] results in decreased expression of ELK1 mRNA (PMID 32992648)
- [Air Pollutants results in increased abundance of Ozone] which affects the expression of ELL mRNA (PMID 35430440)
- [Air Pollutants results in increased abundance of Ozone] which affects the expression of ELMO3 mRNA (PMID 35430440)
- [Acrolein co-treated with methacrylaldehyde co-treated with alpha-pinene co-treated with Ozone] results in increased expression of ELOC mRNA (PMID 32699268)
- [Air Pollutants results in increased abundance of [Acrolein co-treated with methacrylaldehyde co-treated with alpha-pinene co-treated with Ozone]] which results in increased expression of ELOC mRNA (PMID 32699268)
- [Volatile Organic Compounds co-treated with Ozone] results in increased expression of ELOC mRNA (PMID 32699268)
- [Air Pollutants results in increased abundance of Ozone] which affects the expression of ELOF1 mRNA (PMID 35430440)
- [Acrolein co-treated with methacrylaldehyde co-treated with alpha-pinene co-treated with Ozone] results in increased expression of ELOVL1 mRNA (PMID 32699268)
- [Air Pollutants results in increased abundance of [Acrolein co-treated with methacrylaldehyde co-treated with alpha-pinene co-treated with Ozone]] which results in increased expression of ELOVL1 mRNA (PMID 32699268)
- [Volatile Organic Compounds co-treated with Ozone] results in increased expression of ELOVL1 mRNA (PMID 32699268)
- [Air Pollutants results in increased abundance of Ozone] which affects the expression of ELOVL5 mRNA (PMID 35430440)
- [Air Pollutants results in increased abundance of Ozone] which affects the expression of ELP2 mRNA (PMID 35430440)
- [Acrolein co-treated with methacrylaldehyde co-treated with alpha-pinene co-treated with Ozone] results in increased oxidation of ELP3 mRNA (PMID 32699268)
- [Acrolein co-treated with methacrylaldehyde co-treated with Ozone] results in increased oxidation of ELP3 mRNA (PMID 32845096)
- [Air Pollutants results in increased abundance of [Acrolein co-treated with methacrylaldehyde co-treated with alpha-pinene co-treated with Ozone]] which results in increased oxidation of ELP3 mRNA (PMID 32699268)
- [Volatile Organic Compounds co-treated with Ozone] results in increased oxidation of ELP3 mRNA (PMID 32699268)
- [Acrolein co-treated with methacrylaldehyde co-treated with alpha-pinene co-treated with Ozone] results in increased expression of ELP4 mRNA (PMID 32699268)
- [Air Pollutants results in increased abundance of [Acrolein co-treated with methacrylaldehyde co-treated with alpha-pinene co-treated with Ozone]] which results in increased expression of ELP4 mRNA (PMID 32699268)
- [Volatile Organic Compounds co-treated with Ozone] results in increased expression of ELP4 mRNA (PMID 32699268)
- [Acrolein co-treated with methacrylaldehyde co-treated with alpha-pinene co-treated with Ozone] results in increased expression of and results in increased oxidation of ELP5 mRNA (PMID 32699268)
- [Air Pollutants results in increased abundance of [Acrolein co-treated with methacrylaldehyde co-treated with alpha-pinene co-treated with Ozone]] which results in increased expression of and results in increased oxidation of ELP5 mRNA (PMID 32699268)
- [Volatile Organic Compounds co-treated with Ozone] results in increased expression of and results in increased oxidation of ELP5 mRNA (PMID 32699268)
- [Air Pollutants results in increased abundance of Ozone] which affects the expression of EMD mRNA (PMID 35430440)
- [Acrolein co-treated with methacrylaldehyde co-treated with alpha-pinene co-treated with Ozone] results in decreased expression of EML1 mRNA (PMID 32699268)
- [Acrolein co-treated with methacrylaldehyde co-treated with Ozone] results in decreased expression of EML1 mRNA (PMID 32845096)
- [Air Pollutants results in increased abundance of [Acrolein co-treated with methacrylaldehyde co-treated with alpha-pinene co-treated with Ozone]] which results in decreased expression of EML1 mRNA (PMID 32699268)
- [Volatile Organic Compounds co-treated with Ozone] results in decreased expression of EML1 mRNA (PMID 32699268)
- [Air Pollutants results in increased abundance of Ozone] which affects the expression of EML3 mRNA (PMID 35430440)
- [Acrolein co-treated with methacrylaldehyde co-treated with alpha-pinene co-treated with Ozone] results in decreased expression of ENC1 mRNA (PMID 32699268)
- [Air Pollutants results in increased abundance of [Acrolein co-treated with methacrylaldehyde co-treated with alpha-pinene co-treated with Ozone]] which results in decreased expression of ENC1 mRNA (PMID 32699268)
- [Volatile Organic Compounds co-treated with Ozone] results in decreased expression of ENC1 mRNA (PMID 32699268)
- [Air Pollutants results in increased abundance of Ozone] which affects the expression of ENOPH1 mRNA (PMID 35091019)
- [Acrolein co-treated with methacrylaldehyde co-treated with alpha-pinene co-treated with Ozone] affects the expression of ENOSF1 mRNA (PMID 32699268)
- [Acrolein co-treated with methacrylaldehyde co-treated with Ozone] results in increased expression of ENOSF1 mRNA (PMID 32845096)
- [Air Pollutants results in increased abundance of [Acrolein co-treated with methacrylaldehyde co-treated with alpha-pinene co-treated with Ozone]] which affects the expression of ENOSF1 mRNA (PMID 32699268)
- [Volatile Organic Compounds co-treated with Ozone] affects the expression of ENOSF1 mRNA (PMID 32699268)
- [Air Pollutants results in increased abundance of Ozone] which affects the expression of ENSA mRNA (PMID 35430440)
- [Acrolein co-treated with methacrylaldehyde co-treated with alpha-pinene co-treated with Ozone] results in increased expression of EOGT mRNA (PMID 32699268)
- [Air Pollutants results in increased abundance of [Acrolein co-treated with methacrylaldehyde co-treated with alpha-pinene co-treated with Ozone]] which results in increased expression of EOGT mRNA (PMID 32699268)
- [Volatile Organic Compounds co-treated with Ozone] results in increased expression of EOGT mRNA (PMID 32699268)
- [Acrolein co-treated with methacrylaldehyde co-treated with alpha-pinene co-treated with Ozone] results in increased expression of EP400 mRNA (PMID 32699268)
- [Acrolein co-treated with methacrylaldehyde co-treated with Ozone] results in increased expression of EP400 mRNA (PMID 32845096)
- [Air Pollutants results in increased abundance of [Acrolein co-treated with methacrylaldehyde co-treated with alpha-pinene co-treated with Ozone]] which results in increased expression of EP400 mRNA (PMID 32699268)
- [Volatile Organic Compounds co-treated with Ozone] results in increased expression of EP400 mRNA (PMID 32699268)
- [Acrolein co-treated with methacrylaldehyde co-treated with alpha-pinene co-treated with Ozone] results in increased expression of EPB41L1 mRNA (PMID 32699268)
- [Air Pollutants results in increased abundance of [Acrolein co-treated with methacrylaldehyde co-treated with alpha-pinene co-treated with Ozone]] which results in increased expression of EPB41L1 mRNA (PMID 32699268)
- [Volatile Organic Compounds co-treated with Ozone] results in increased expression of EPB41L1 mRNA (PMID 32699268)
- [Air Pollutants results in increased abundance of Ozone] which affects the expression of EPHB1 mRNA (PMID 35430440)
- [Air Pollutants results in increased abundance of Ozone] which affects the expression of EPN1 mRNA (PMID 35430440)
- [Air Pollutants results in increased abundance of Ozone] which affects the expression of EPOR mRNA (PMID 35430440)
- [Acrolein co-treated with methacrylaldehyde co-treated with alpha-pinene co-treated with Ozone] results in increased oxidation of EPPK1 mRNA (PMID 32699268)
- [Air Pollutants results in increased abundance of [Acrolein co-treated with methacrylaldehyde co-treated with alpha-pinene co-treated with Ozone]] which results in increased oxidation of EPPK1 mRNA (PMID 32699268)
